MNXR114420: reaction in the MetaNetX namespace

Reaction: chromopyrrolate = 2 2-iminio-3-(indol-3-yl)propanoate
Not balanced or not checked.
Compounds:
- chromopyrrolate (MNXM10963; chebi:133898), C22H13N3O4, charge -2, SMILES O=C([O-])C1=C(C2=CNC3=C2C=CC=C3)C(C2=CNC3=C2C=CC=C3)=C(C(=O)[O-])N1
- 2-iminio-3-(indol-3-yl)propanoate (MNXM726420; chebi:59193), C11H10N2O2, charge 0, SMILES [NH2+]=C(CC1=CNC2=C1C=CC=C2)C(=O)[O-]

The same reaction in each source database:
- KEGG R11120: 2 IPA imine <=> Chromopyrrolate
